Fatty Acid Elongation (SMP0012061, PW012923)

Organism: Arabidopsis thaliana
Category: Metabolite Pathway / Metabolic

Reactions:
1. a malonyl-[acp] + 2,3,4-saturated fatty acyl-[acp] + Hydrogen Ion => Carbon dioxide + 3-oxoacyl-[acp] + a holo-[acyl-carrier protein]; catalysed by 3-oxoacyl-[acyl-carrier-protein] synthase I (KASI); EC 2.3.1.41; in chloroplast
2. NADPH + 3-oxoacyl-[acp] + Hydrogen Ion => NADPH + (3R)-3-hydroxyacyl-[acyl-carrier protein]; catalysed by 3-oxoacyl-[acyl-carrier-protein] reductase (AT1G24360); EC 1.1.1.100; in chloroplast
3. (3R)-3-hydroxyacyl-[acyl-carrier protein] => trans-2-enoyl-[acyl-carrier protein] + Water; catalysed by 3-hydroxyacyl-[acyl-carrier-protein] dehydratase (?); EC 4.2.1.59; in chloroplast
4. trans-2-enoyl-[acyl-carrier protein] + NADPH + Hydrogen Ion => NADP + 2,3,4-saturated fatty acyl-[acp]; catalysed by enoyl-[acyl-carrier-protein] reductase (NADPH) (?); EC 1.3.1.104; in chloroplast
5. trans-2-enoyl-[acyl-carrier protein] + Hydrogen Ion + NADH => 2,3,4-saturated fatty acyl-[acp] + NAD; catalysed by enoyl-[acyl-carrier-protein] reductase (NADH) (?); EC 1.3.1.9; in chloroplast

Linked pathways:
fatty acid biosynthesis initiation via 3-oxoacyl-[acp]

Proteins:
(3R)-3-hydroxyacyl-[acyl-carrier protein]; trans-2-enoyl-[acyl-carrier protein]; 3-oxoacyl-[acp]; enoyl-[acyl-carrier-protein] reductase (NADH) (?, Z0Z000); enoyl-[acyl-carrier-protein] reductase (NADPH) (?, Z0Z000); 3-oxoacyl-[acyl-carrier-protein] synthase I (KASI, P52410); 3-hydroxyacyl-[acyl-carrier-protein] dehydratase (?, Z0Z000); 3-oxoacyl-[acyl-carrier-protein] reductase (AT1G24360, P33207); 2,3,4-saturated fatty acyl-[acp]

Metabolites:
Carbon dioxide; Hydrogen Ion; NAD; NADH; NADP; NADPH; Water; a holo-[acyl-carrier protein]; a malonyl-[acp]

Description:
Fatty acid elongation consists of the addition of two carbons to a acyl-[acyl-carrier protein] molecule for every turn of the cycle. The products synthesized as a result of multiple turns of the cycle are used to build fatty acid-containing compounds (e.g. phosphlipids, saturated fatty acids). This pathway occurs in the chloroplast and predicted enzymes are coloured orange in the image. Upon initial entry into the cycle, a 3-oxoacyl-[acp] is converted into a (3R)-3-hydroxyacyl-[acyl-carrier protein] by 3-oxoacyl-[acyl-carrier-protein] reductase. Second, a not yet elucidated 3-hydroxyacyl-[acyl-carrier-protein] dehydratase in Arabidopsis thaliana is theorized to catalyze the conversion of a (3R)-3-hydroxyacyl-[acyl-carrier protein] into a trans-2-enoyl-[acyl-carrier protein]. The third reaction by which a trans-2-enoyl-[acyl-carrier protein] is converted into a 2,3,4-saturated fatty acyl-[acp] using NADH can be catalyzed by either a enoyl-[acyl-carrier-protein] reductase (NADH) or a enoyl-[acyl-carrier-protein] reductase (NADPH). Both enzymes are not yet elucidated in Arabidopsis thaliana. Last, 3-oxoacyl-[acyl-carrier-protein] synthase I catalyzes the conversion of a 2,3,4-saturated fatty acyl-[acp] converted into a (longer) 3-oxoacyl-[acp] that can lengthen with more turns in the cycle.

References:
PMID 21081696, PMID 1575676, PMID 11130712, PMID 27862469, PMID 9679202, PMID 14593172